MYBL2 (Homo sapiens): relations recorded in Comparative Toxicogenomics Database
Pathway Commons computed the links between genes from records about chemicals. Many just mean that two genes share a chemical or a treatment in the cited papers.

MYBL2 has its expression controlled by INS [PMID 28628672].
MYBL2 has its state changed by CXCL8 [PMID 25435355, 28238931]; HSPA1A [PMID 25435355, 31730894].
MYBL2 is affected by 14-Deoxy-11,12-didehydroandrographolide [PMID 22101062]; 17beta-estradiol [PMID 16474171, 18310284, 19167446, 23373633, 25210133, 32145629]; 17beta-hydroxy-5alpha-androstan-3-one [PMID 17254854]; 2,3,7,8-tetrachlorodibenzodioxine [PMID 21496263, 33387578]; 2-palmitoylglycerol [PMID 37199045]; 3-isobutyl-1-methyl-7H-xanthine [PMID 28628672]; 4-hydroxynon-2-enal [PMID 12419474]; 5-fluorouracil [PMID 16557594]; Dasatinib [PMID 20579391]; Delta(9)-tetrahydrocannabinol [PMID 29691375]; Enterolactone [PMID 19167446]; FR900359 [PMID 37730182]; L-ascorbic acid [PMID 17639512]; Lasiocarpine [PMID 32234424, 32419051]; N-methyl-4-phenylpyridinium [PMID 24810058]; Nicotine [PMID 16949557]; Resveratrol [PMID 19167446]; Tanshinone I [PMID 15849732]; acrylamide [PMID 32763439]; aflatoxin B1 [PMID 22100608, 22484513, 22545673, 23630614, 25378103, 33354967 and 1 more]; all-trans-retinoic acid [PMID 12875902, 16604517, 17318229, 18230668, 33167477]; antimycin A [PMID 33512557]; benzo[a]pyrene [PMID 17942131, 20064835, 25435355, 32234424]; bisphenol A [PMID 16474171, 21786754, 25181051, 27685785, 29275510, 30903817 and 1 more]; bisphenol F [PMID 28628672].
MYBL2 is affected by caffeine [PMID 35688186]; calcitriol [PMID 12875902, 21592394]; chlorpromazine [PMID 15924885]; cisplatin [PMID 27392435, 27594783]; cobalt dichloride [PMID 19320972]; coumarin [PMID 35688186]; coumestrol [PMID 19167446]; cyclosporin A [PMID 17942131, 19159671, 20106945, 21632981, 25562108]; dexamethasone [PMID 28628672]; diallyl trisulfide [PMID 34995734]; dicrotophos [PMID 28302478]; dioxygen [PMID 26516004]; doxorubicin [PMID 30031762]; exemestane [PMID 17254854]; genistein [PMID 16474171]; geraniol [PMID 27683099]; hydralazine [PMID 17183730]; hydrogen peroxide [PMID 12419474]; indometacin [PMID 28628672]; lucanthone [PMID 21148553]; ozone [PMID 23033980]; paraquat [PMID 35182771]; phenethyl isothiocyanate [PMID 26678675]; phenobarbital [PMID 19159669]; phytoestrogen [PMID 18310284].
MYBL2 is affected by polychlorobiphenyl [PMID 16474171]; quercetin [PMID 17639512]; rotenone [PMID 33512557]; sodium arsenite [PMID 12016162, 29301061, 34032870]; sunitinib [PMID 31533062]; testosterone [PMID 21592394]; triclosan [PMID 30510588]; troglitazone [PMID 11834241]; valproic acid [PMID 15901671, 17183730, 28001369, 29154799]; vorinostat [PMID 10597302].